Organism: Pseudomonas fluorescens (strain Pf0-1)

Sub-pathway: (R)-lactate from methylglyoxal
Step 2 of 2: Hydroxyacylglutathione hydrolase, gene gloB (Pfl01_2184), UniProt Q3KE79, EC 3.1.2.6
  an S-(2-hydroxyacyl)glutathione + H2O = a 2-hydroxy carboxylate + glutathione + H(+) [RHEA:21864]
  Cofactors: Zn(2+)
  Evidence for the pathway: by sequence model

Pathway: methylglyoxal degradation (secondary metabolite metabolism) in Pseudomonas fluorescens (strain Pf0-1).
